Organism: Rhizobium meliloti (strain 1021) (Ensifer meliloti) (Sinorhizobium meliloti)

Sub-pathway: glycine from L-serine
Step 1 of 1: Serine hydroxymethyltransferase 1, gene glyA1 (R01208), UniProt Q92QU6, EC 2.1.2.1
  (6R)-5,10-methylene-5,6,7,8-tetrahydrofolate + glycine + H2O = (6S)-5,6,7,8-tetrahydrofolate + L-serine [RHEA:15481]
  Cofactors: pyridoxal 5'-phosphate
  Location: Cytoplasm
  Evidence for the pathway: by sequence model
Step 1 of 1: Serine hydroxymethyltransferase 2, gene glyA2 (RA1163), UniProt Q92XS8, EC 2.1.2.1
  (6R)-5,10-methylene-5,6,7,8-tetrahydrofolate + glycine + H2O = (6S)-5,6,7,8-tetrahydrofolate + L-serine [RHEA:15481]
  Cofactors: pyridoxal 5'-phosphate
  Location: Cytoplasm
  Function: Catalyzes the reversible interconversion of serine and glycine with tetrahydrofolate (THF) serving as the one-carbon carrier. This reaction serves as the major source of one-carbon groups required for the biosynthesis of purines, thymidylate, methionine, and other important biomolecules. Also exhibits THF-independent aldolase activity toward beta-hydroxyamino acids, producing glycine and aldehydes, via a retro-aldol mechanism.
  Evidence for the pathway: by sequence model

Pathway: glycine biosynthesis (amino-acid biosynthesis) in Rhizobium meliloti (strain 1021) (Ensifer meliloti) (Sinorhizobium meliloti).
